Organism: Homo sapiens

Regulation collected from pathway and interaction resources:
- AR (Androgen receptor) regulates transcription of [this gene product] [HTRIdb; PMID 20610535]

Intercellular roles and location: intracellular

Target: TDRD6
Identifier: O60522
Protein name: Tudor domain-containing protein 6